MNXR101840: Beta-N-acetylhexosaminidase A, lysosomal

Reaction: N-acetyl-D-glucosamine + sulfate + Keratan sulfate I, degradation product 23 = Keratan sulfate I, degradation product 21 + 2 H2O
Not balanced or not checked.

The same reaction in each source database:
- BiGG NACHEXA14ly (Beta-N-acetylhexosaminidase A, lysosomal): N-Acetyl-D-glucosamine + H+ + Keratan sulfate I, degradation product 23 + Sulfate = 2 H2O H2O + Keratan sulfate I, degradation product 21
